Pathway: terpenoid biosynthesis
Organism: Aspergillus aculeatus (strain ATCC 16872 / CBS 172.66 / WB 5094)

Class: Secondary metabolite biosynthesis

Member: Bifunctional sesterterpene synthase, gene vrcA, UniProt A0A1L9WQI2, EC 2.5.1.-, 4.2.3.-
  4 isopentenyl diphosphate + dimethylallyl diphosphate => (2E,6E,10E,14E)-geranylfarnesyl diphosphate + 4 diphosphate [RHEA:66860] PMID:38261827
  (2E,6E,10E,14E)-geranylfarnesyl diphosphate => variecoladiene + diphosphate [RHEA:79687] PMID:38261827
  Evidence for the pathway: experimental (PMID:38261827)
Member: Cytochrome P450 monooxygenase vrcB, gene vrcB, UniProt A0A1L9WQK2, EC 1.-.-.-
  variecoladiene + 4 reduced [NADPH--hemoprotein reductase] + 4 O2 => variecolin + 4 oxidized [NADPH--hemoprotein reductase] + 6 H2O + 4 H(+) [RHEA:79691] PMID:38261827
  Cofactors: heme
  Location: Membrane; Single-pass membrane protein
  Evidence for the pathway: experimental (PMID:38261827)
